ZAP70-CRKL-WIPF1-WAS complex

Organism: Homo sapiens

Subunits
Crk-like protein (CRKL, UniProt P46109). May mediate the transduction of intracellular signals.
Wiskott-Aldrich syndrome protein (WAS, UniProt P42768). Effector protein for Rho-type GTPases. Regulates actin filament reorganization via its interaction with the Arp2/3 complex. Important for efficient actin polymerization. Possible regulator of lymphocyte and platelet function. Mediates actin filament reorganization and the formation of actin pedestals upon infection by pathogenic bacteria.
WAS/WASL-interacting protein family member 1 (WIPF1, UniProt O43516). Plays a role in the reorganization of the actin cytoskeleton. Contributes with NCK1 and GRB2 in the recruitment and activation of WASL. May participate in regulating the subcellular localization of WASL, resulting in the disassembly of stress fibers in favor of filopodia formation. Plays a role in the formation of cell ruffles (By similarity). Plays an important role in the intracellular motility of vaccinia virus by functioning as an adapter for recruiting WASL to vaccinia virus.
Tyrosine-protein kinase ZAP-70 (ZAP70, UniProt P43403), EC 2.7.10.2. Plays a role in T-cell development and lymphocyte activation. Essential for TCR-mediated IL-2 production. Isoform 1 induces TCR-mediated signal transduction, isoform 2 does not